CFAP61 is required for sperm flagellum formation and male fertility in human and mouse. - mouse genes
Organism: Mus musculus
Type: Gene Ontology causal activity model
Gene products: Cfap61, Cfap91, Nme5, Odad2, Ropn1, Ropn1l, Rsph3a, Rsph9

Steps, upstream to downstream:
1. protein binding, enabled by Cfap61 [physical interaction: PMID 34792097]
   input: Cfap91 [PMID 34792097]

2. protein binding, enabled by Cfap91 [physical interaction: PMID 34792097]
   input: Cfap61 [PMID 34792097]

3. protein binding, enabled by Cfap61 [physical interaction: PMID 34792097]
   input: Odad2 [PMID 34792097]

4. protein binding, enabled by Cfap61 [physical interaction: PMID 34792097]
   input: Rsph3a [PMID 34792097]

5. protein binding, enabled by Cfap61 [physical interaction: PMID 34792097]
   input: Ropn1 [PMID 34792097]

6. protein binding, enabled by Odad2 [physical interaction: PMID 34792097]
   input: Cfap61 [PMID 34792097]

7. protein binding, enabled by Rsph3a [physical interaction: PMID 34792097]
   input: Cfap61 [PMID 34792097]

8. protein binding, enabled by Ropn1 [physical interaction: PMID 34792097]
   input: Cfap61 [PMID 34792097]

9. protein binding, enabled by Ropn1l [physical interaction: PMID 34792097]
   input: Cfap61 [PMID 34792097]

10. protein binding, enabled by Cfap61 [physical interaction: PMID 34792097]
   input: Ropn1l [PMID 34792097]

11. protein binding, enabled by Cfap61 [physical interaction: PMID 34792097]
   input: Rsph9 [PMID 34792097]

12. protein binding, enabled by Rsph9 [physical interaction: PMID 34792097]
   input: Cfap61 [PMID 34792097]

13. activity of Cfap61 [mutant phenotype: PMID 34792097]
   is causally upstream of step 14 (sperm flagellum assembly) [mutant phenotype: PMID 34792097]

14. sperm flagellum assembly
   occurs in: spermatid [PMID 34792097]
   is causally upstream of step 15 (flagellated sperm motility) [mutant phenotype: PMID 34792097]

15. flagellated sperm motility
   occurs in: sperm [PMID 34792097]
Other statements:
- Cfap61 (located in sperm flagellum) [direct assay: PMID 34792097]
- Cfap61 (part of radial spoke stalk) [physical interaction: PMID 34792097]
- Cfap61 (part of radial spoke) [sequence alignment: PMID 34792097]
- Nme5 (located in 9+2 motile cilium (part of tracheal epithelial cell; part of trachea epithelium)) [direct assay: PMID 34792097]
- Nme5 (located in sperm flagellum) [direct assay: PMID 34792097]
- Rsph9 (located in 9+2 motile cilium (part of tracheal epithelial cell; part of trachea epithelium)) [direct assay: PMID 34792097]
- Rsph9 (located in sperm flagellum) [direct assay: PMID 34792097]